Automatic matches of the figure's words to Homo sapiens gene names (unchecked): NDUFA13, SMAD7, SMAD2, SMAD3, MST1, LATS2, SMAD4, AAA3, FGF1, MYC

Caption: Graph abstract HCC manifestation is typically preceded by hepatic fibrosis and cirrhosis. There are limited cures for patients suffering advanced liver cirrhosis and HCC. Dysfunction of the Hippo signaling and TGF-beta transduction pathways plays a vital role in the pathogenesis and course of this illness. YAP1 recruits SMAD7 to activated TGF-β receptor I (TβRI), hampering the formation of co-SMAD (SMAD2/3 and SMAD2/4) complexes. These SMAD complexes are thus unable to enter the nucleus to activate transcription of downstream effectors. SMAD7 serves as the negative regulator of the TGF-β signaling pathway. The Hippo signaling pathway is composed of a series of kinases including MST1/2, LATS1/2, and nuclear effector YAP1. Once the Hippo pathway is activated, LATS1/2 is phosphorylated by MST1/2. LATS1 is mainly involved in cell autophagy, DNA methylation and drug resistance. LATS2 phosphorylates YAP1, leading to its degradation. Overexpressed miR-21-3p directly silences SMAD7 expression by binding to its 3′-UTR region, further impairing the linkage between SMAD7 and YAP1. The decreased stability of the SMAD7/YAP1 complex facilitates YAP1 translocation to the nucleus and results in the subsequent transcription of the downstream gene connective tissue growth factor (CTGF).
Paper: MiR-21-3p Promotes Hepatocellular Carcinoma Progression via SMAD7/YAP1 Regulation. Yinghui Hong, et al. Front Oncol. 2021;11:642030. PMC7982593, F7
Pathway figure: Graph abstract HCC manifestation is typically preceded by hepatic fibrosis and cirrhosis
